Left side:
- decanal: CHEBI:31457; formula C10H20O, charge 0; SMILES CCCCCCCCCC=O
- NADP(+) [NADP(3−)]: CHEBI:58349; formula C21H25N7O17P3, charge -3; SMILES NC(=O)c1ccc[n+]([C@@H]2O[C@H](COP(=O)([O-])OP(=O)([O-])OC[C@H]3O[C@@H](n4cnc5c(N)ncnc54)[C@H](OP(=O)([O-])[O-])[C@@H]3O)[C@@H](O)[C@H]2O)c1
- H2O [water]: CHEBI:15377; formula H2O, charge 0; SMILES O
Right side:
- decanoate: CHEBI:27689; formula C10H19O2, charge -1; SMILES CCCCCCCCCC(=O)[O-]
- NADPH [NADPH(4−)]: CHEBI:57783; formula C21H26N7O17P3, charge -4; SMILES NC(=O)C1=CN([C@@H]2O[C@H](COP(=O)([O-])OP(=O)([O-])OC[C@H]3O[C@@H](n4cnc5c(N)ncnc54)[C@H](OP(=O)([O-])[O-])[C@@H]3O)[C@@H](O)[C@H]2O)C=CC1
- 2 x H(+) [hydron]: CHEBI:15378; formula H, charge 1; SMILES [H+]
Reaction SMILES (left to right): [H]C(=O)CCCCCCCCC.NC(=O)C1=CC=C[N+]([C@@H]2O[C@H](COP(=O)([O-])OP(=O)([O-])OC[C@H]3O[C@@H](N4C=NC5=C4N=CN=C5N)[C@H](OP(=O)([O-])[O-])[C@@H]3O)[C@@H](O)[C@H]2O)=C1.[H]O[H]>>CCCCCCCCCC(=O)[O-].NC(=O)C1=CN([C@@H]2O[C@H](COP(=O)([O-])OP(=O)([O-])OC[C@H]3O[C@@H](N4C=NC5=C4N=CN=C5N)[C@H](OP(=O)([O-])[O-])[C@@H]3O)[C@@H](O)[C@H]2O)C=CC1.[H+].[H+]
Status: approved, chemically balanced.

Enzymes curated in Swiss-Prot (5 proteins, 5 organisms):
- Homo sapiens (Human): ALDH3A1, Aldehyde dehydrogenase 3A1 (P30838; physiological direction left-to-right; experimental; PMID:12943535)
- Bos taurus (Bovine): ALDH3A1, Aldehyde dehydrogenase 3A1 (P30907; physiological direction left-to-right; by similarity)
- Canis lupus familiaris (Dog) (Canis familiaris): ALDH3A1, Aldehyde dehydrogenase 3A1 (A3RF36; physiological direction left-to-right; by similarity)
- Mus musculus (Mouse): Aldh3a1, Aldehyde dehydrogenase 3A1 (P47739; physiological direction left-to-right; by similarity)
- Rattus norvegicus (Rat): Aldh3a1, Aldehyde dehydrogenase 3A1 (P11883; physiological direction left-to-right; by similarity)

Literature: PMID:12943535

These participants make up RHEA:87475: decanal + NADP(+) + H2O = decanoate + NADPH + 2 H(+)
Specific form of: a medium-chain fatty aldehyde + NADP(+) + H2O = a medium-chain fatty acid + NADPH + 2 H(+) (RHEA:80815)
